tyrosyl-arginyl-phenylalanyl-glycinamide
organism not stated, Comparative Toxicogenomics Database, MeSH C059393

Interactions in context:
- tyrosyl-arginyl-phenylalanyl-glycinamide binds to and results in increased activity of OPRM1 protein (PMID 21870874)
